# ZNF397 (zinc finger protein 397)

Organism: Homo sapiens
Source: CollecTRI2
Regulator class: DNA-binding transcription factor
Content: signed links from curated resources and from text mining of abstracts (ExTRI2); counts in brackets are statements of an increase or a decrease

Activated targets (1):
- AR (androgen receptor): ExTRI2; PMID 37961351
